Activation of non-muscle Myosin II

Organism: Drosophila melanogaster
Source: Reactome R-DME-350480

Spatzle (SPZ) dimer binding leads to Toll (TL) receptor homodimerisation and activation.
Evidence (PubMed): 17563758, 17574020

Parent pathway: RHO1 signalling

Steps (the source gives no order):

Reaction 1: ROK phosphorylates SQH
Reaction: 2 ATP + Non-muscle Myosin II => Phospho non-muscle Myosin II + 2 ADP
Compartment: cytosol
Enzyme or catalyst: PK:VANG:STAN dimer:FZ:DSH:DGO:DAAM:RHO1:GTP:ROK [plasma membrane], protein serine/threonine kinase activity (active unit: ROK) (EC 2.7.11.-)
Myosin regulatory light chain (MRLC) orthologue Spaghetti Squash (SQH) is phosphorylated at Thr20 and Ser21 by Rho-kinase (ROK). Zipper (ZIP) the myosin heavy chain orthologue would be expected to have it’s conformation modified and catalytic ativity elevated upon SQH phosphorylation. This leads to cytoskeletal organisation and correct pre-hair orientation.
Where:
  Non-muscle Myosin II = complex of 2 SQH, 2 ZIP, 2 MLC-C
  Phospho non-muscle Myosin II = complex of 2 Phospho SQH, 2 ZIP, 2 MLC-C
  Phospho SQH: with O-phospho-L-threonine at 20, O-phospho-L-serine at 21
  PK:VANG:STAN dimer:FZ:DSH:DGO:DAAM:RHO1:GTP:ROK = complex of VANG, DSH, STAN dimer, DAAM, ROK, FZ, RHO1:GTP, PK, DGO
  STAN dimer = complex of 2 STAN
  RHO1:GTP = complex of RHO1, GTP
Evidence (PubMed): 11301004, 15269282
Follows, from another pathway: ROK binds to activated RHO1:GTP (in Activation of RHO1 by FZ:DSH complex); FLW:MBS complex dephosphorylates SQH (in Regulation of non-muscle Myosin II); PP1-87B:MBS complex dephosphorylates SQH (in Regulation of non-muscle Myosin II); FLW:MYPT-75D complex dephosphorylates SQH (in Regulation of non-muscle Myosin II)
Leads on, in another pathway, to: FLW:MBS complex dephosphorylates SQH (in Regulation of non-muscle Myosin II); PP1-87B:MBS complex dephosphorylates SQH (in Regulation of non-muscle Myosin II); FLW:MYPT-75D complex dephosphorylates SQH (in Regulation of non-muscle Myosin II)

Reaction 2: ROK phosphorylates MBS
Reaction: ATP + Myosin phosphatase => ADP + Phospho Myosin phosphatase
Compartment: cytosol
Enzyme or catalyst: PK:VANG:STAN dimer:FZ:DSH:DGO:DAAM:RHO1:GTP:ROK [plasma membrane], protein serine/threonine kinase activity (active unit: ROK) (EC 2.7.11.-)
Myosin binding subunit (MBS) of Myosin phosphatase is phosphorylated at Thr594 by activated Rho-kinase (ROK). Myosin phosphatase is subsequently deactivated.
Where:
  Myosin phosphatase = complex of MBS, PP1C
  PP1C = any of FLW, PP1-87B
  Phospho Myosin phosphatase = complex of PP1C, Phospho MBS
  Phospho MBS: with O-phospho-L-threonine at 594
Evidence (PubMed): 10570971, 11874917
Follows, from another pathway: ROK binds to activated RHO1:GTP (in Activation of RHO1 by FZ:DSH complex); FLW:MBS complex dephosphorylates SQH (in Regulation of non-muscle Myosin II); PP1-87B:MBS complex dephosphorylates SQH (in Regulation of non-muscle Myosin II)

Members (15): DAAM, Mbs, Mlc-c, Pp1-87B, Rho1, Rok, Vang, dgo, dsh, flw, fz, pk, sqh, stan, zip